IMP biosynthesis via de novo pathway in Rubrobacter xylanophilus (strain DSM 9941 / JCM 11954 / NBRC 16129 / PRD-1)

Class: Purine metabolism

Sub-pathway: 5-amino-1-(5-phospho-D-ribosyl)imidazole from N(2)-formyl-N(1)-(5-phospho-D-ribosyl)glycinamide
Step 1 of 2: Phosphoribosylformylglycinamidine synthase subunit PurQ, gene purQ (Rxyl_0995), UniProt Q1AXB7, EC 6.3.5.3, 3.5.1.2
  N(2)-formyl-N(1)-(5-phospho-beta-D-ribosyl)glycinamide + L-glutamine + ATP + H2O = 2-formamido-N(1)-(5-O-phospho-beta-D-ribosyl)acetamidine + L-glutamate + ADP + phosphate + H(+) [RHEA:17129]
  L-glutamine + H2O = L-glutamate + NH4(+) [RHEA:15889]
  Location: Cytoplasm
  Evidence for the pathway: by sequence model
